Crosslinked peptidoglycan
KEGG compound C05896

[Pathways]
* Peptidoglycan biosynthesis (map00550)
* Arabinogalactan biosynthesis - Mycobacterium (map00572)
* Metabolic pathways (map01100)

[Comment]
* Generic compound in reaction hierarchy

[Cross-references]
* PubChem: 8184
